RFWD2 protein (gene RFWD2, UniProt A2VE77, BMDBP02498)

Organism: Bos taurus
Type: enzyme
General function: Involved in protein binding

Associated metabolites
Zinc